Glycerol phosphate shuttle in an organism that the file does not name
Subsystem of OptFlux repository model iWV1314, a genome-scale metabolic model of an organism that the file does not name. It holds 1 reaction.

reaction | equation | compartment | EC | gene rule | PMID
r2176: Glycerol phosphate shuttle | sn-glycerol 3-phosphate_C3H9O6P [cytosol] → sn-glycerol 3-phosphate_C3H9O6P [mitochondria] | several | - | - | -